A biochemical reaction

Equation
NAD+ + 2 CoA <=> CoA-disulfide + NADH + H+

Compounds
  NAD+ (C00003, C21H28N7O14P2)
  NADH (C00004, C21H29N7O14P2)
  CoA (C00010, C21H36N7O16P3S)
  H+ (C00080, H)
  CoA-disulfide (C02015, C42H70N14O32P6S2)

Substrate-product pairs
  NAD+ / NADH (RC00001)
  CoA / CoA-disulfide (RC00011)

The reaction described above: CoA:NAD+ oxidoreductase
KEGG reaction R00091

Comment
  NADP+ (see R07175)
